HcpR regulon
Desulfovibrio desulfuricans G20, RegPrecise 3

Biological process: Nitrosative stress response
Effector: Nitric oxide
Regulator family: CRP
Regulator locus tag: Dde_2644
Regulog: HcpR - Desulfovibrionales
Regulator type: Transcription factor
Size: 6 genes in 4 operons
Method: comparative genomics reconstruction; positions are relative to the first gene's start codon

Regulated operons:
Operon Dde_2303
  Site: TTTTGACGTGGGTCACGC at -111 (score 5)
  Dde_2303: Cupin 2 conserved barrel domain protein
Operon Dde_2390-Dde_2389
  Site: ATGTGACCTGCATCACAG at -80 (score 4.5)
  Dde_2390: nitrite and sulphite reductase 4Fe-4S region
  Dde_2389: 4Fe-4S ferredoxin iron-sulfur binding domain protein
Operon Dde_0503
  Site: ATGTGACGCAGGTCACAG at -50 (score 4.8)
  Dde_0503: HPP family protein
Operon hcp-frdX
  Site: TTGTGACTCCGGTCACAT at -153 (score 4.6)
  hcp (Dde_2641): Hydroxylamine reductase (EC 1.7.-.-)
  frdX (Dde_2642): 4Fe-4S ferredoxin iron-sulfur binding domain protein
